MNXR95512: N-acetyllactosaminide beta-1,3-N-acetylglucosaminyltransferase, Golgi apparatus

Reaction: UDP (MNXM1102128) + Keratan sulfate II biosynthesis, precursor 3 (MNXM12013) = UDP-N-acetyl-alpha-D-glucosamine (MNXM1104529) + Keratan sulfate II boisynthesis, precursor 2 (MNXM12026)
Not balanced or not checked.

The same reaction in each source database:
- BiGG AG13T16g (N-acetyllactosaminide beta-1,3-N-acetylglucosaminyltransferase, Golgi apparatus): H+ + Keratan sulfate II biosynthesis, precursor 3 + UDP C9H11N2O12P2 = Keratan sulfate II boisynthesis, precursor 2 + UDP-N-acetyl-D-glucosamine
